diphosphoinositol-pentakisphosphate 1-kinase
EC 2.7.4.24
Class: Transferases > Transferring phosphorus-containing groups > Phosphotransferases with a phosphate group as acceptor
Systematic name: ATP:1D-myo-inositol-5-diphosphate-pentakisphosphate 1-phosphotransferase
Also called: PP-IP5 kinase; diphosphoinositol pentakisphosphate kinase; ATP:5-diphospho-1D-myo-inositol-pentakisphosphate phosphotransferase; PP-InsP5 kinase; PPIP5K; PPIP5K1; PPIP5K2; VIP1; VIP2; diphosphoinositol-pentakisphosphate 1/3-kinase (incorrect); diphosphoinositol-pentakisphosphate kinase (ambiguous)

Reaction
* (1) ATP + 1D-myo-inositol 5-diphosphate 1,2,3,4,6-pentakisphosphate = ADP + 1D-myo-inositol 1,5-bis(diphosphate) 2,3,4,6-tetrakisphosphate
* (2) ATP + 1D-myo-inositol hexakisphosphate = ADP + 1D-myo-inositol 1-diphosphate 2,3,4,5,6-pentakisphosphate

Reactions in KEGG
* ATP + 5-PP-InsP5 <=> ADP + 1D-myo-Inositol 1,5-bis(diphosphate) 2,3,4,6-tetrakisphosphate (R08964)
* ATP + Phytic acid <=> ADP + 1-Diphosinositol pentakisphosphate (R05799)

Substrates
* ATP; 1D-myo-inositol 5-diphosphate 1,2,3,4,6-pentakisphosphate; 1D-myo-inositol hexakisphosphate

Products
* ADP; 1D-myo-inositol 1,5-bis(diphosphate) 2,3,4,6-tetrakisphosphate; 1D-myo-inositol 1-diphosphate 2,3,4,5,6-pentakisphosphate

Pathways
* Inositol phosphate metabolism (map00562)
* Metabolic pathways (map01100)

Comment
* This enzyme is activated by osmotic shock [4]. Ins(1,3,4,5,6)P5, 1D-myo-inositol diphosphate tetrakisphosphate and 1D-myo-inositol bisdiphosphate triphosphate are not substrates [4]. The enzyme specifically phosphorylates the 1-position of the substrates [6].

Orthologs
* inositol-hexakisphosphate/diphosphoinositol-pentakisphosphate 1-kinase (PPIP5K, VIP, K13024): human PPIP5K2, PPIP5K1; budding yeast VIP1; Arabidopsis AT3G01310, AT5G15070

History
* EC 2.7.4.24 created 2003 as EC 2.7.1.155, transferred 2007 to EC 2.7.4.24, modified 2014, modified 2022

References
* Shears SB et al. Synthesis and metabolism of bis-diphosphoinositol tetrakisphosphate in vitro and in vivo. J Biol Chem 270:10489-97 (1995) PMID:7737983
* Albert C et al. Biological variability in the structures of diphosphoinositol polyphosphates in Dictyostelium discoideum and mammalian cells. Biochem J 327 ( Pt 2):553-60 (1997) PMID:9359429
* Fridy PC et al. Cloning and characterization of two human VIP1-like inositol hexakisphosphate and diphosphoinositol pentakisphosphate kinases. J Biol Chem 282:30754-62 (2007) PMID:17690096
* Choi JH et al. Purification, sequencing, and molecular identification of a mammalian PP-InsP5 kinase that is activated when cells are exposed to hyperosmotic stress. J Biol Chem 282:30763-75 (2007) PMID:17702752
* Lin H et al. Structural analysis and detection of biological inositol pyrophosphates reveal that the family of VIP/diphosphoinositol pentakisphosphate kinases are 1/3-kinases. J Biol Chem 284:1863-72 (2009) PMID:18981179
* Wang H et al. Structural basis for an inositol pyrophosphate kinase surmounting phosphate crowding. Nat Chem Biol 8:111-6 (2012) PMID:22119861
